RAD4 (SGD:S000000964)
Organism: Saccharomyces cerevisiae S288C
Type: Gene Ontology causal activity model

Annotated activities:
- RAD4 has damaged DNA binding [PMID 9813069]
- RAD4 acts in nucleotide-excision repair [PMID 18936173]
- RAD4 acts in DNA topological change [PMID 27035942]
- RAD4 acts in proteasome-mediated ubiquitin-dependent protein catabolic process [PMID 19889839]
- RAD4 acts in negative regulation of transcription by RNA polymerase II [PMID 26150418]
- RAD4 has single-strand break-containing DNA binding [PMID 27035942]
Other statements:
- RAD4 (located in cytosol) [PMID 19889839]
- RAD4 (located in nucleus) [PMID 19889839]
- RAD4 (part of nucleotide-excision repair factor 2 complex) [PMID 7768886]